Circadian rhythm
KEGG reference pathway map04710
Class: Organismal Systems > Environmental adaptation

Circadian rhythm is an internal biological clock, which enables to sustain an approximately 24-hour rhythm in the absence of environmental cues. In mammals, the circadian clock mechanism consists of cell-autonomous transcription-translation feedback loops that drive rhythmic, 24-hour expression patterns of core clock components. The first negative feedback loop is a rhythmic transcription of period genes (PER1, PER2, and PER3) and chryptochrome genes (CRY1 and CRY2). PER and CRY proteins form a heterodimer, which acts on the CLOCK/BMAL1 heterodimer to repress its own transcription. PER and CRY proteins are phosphorylated by casein kinase epsilon (CKIepsilon), which leads to degradation and restarting of the cycle. The second loop is a positive feedback loop driven by the CLOCK/BMAL1 heterodimer, which initiates transcription of target genes containing E-box cis-regulatory enhancer sequences.

## Interactions and regulation
Key: -> activation, -| inhibition, => induced expression, =| repressed expression, --- binding, -+- dissociation, ..> indirect effect, -/- lost interaction, ... state change.
NR1F1/NR1F2/NR1F3 is linked to NFIL3, ARNTL and CRY (relation type not given)
CREB1 is linked to PER1/PER2/PER3 (relation type not given)
NR1D1/NR1D2 is linked to NFIL3, ARNTL and CRY (relation type not given)
NFIL3 is linked to NR1F1/NR1F2/NR1F3, NR1D1/NR1D2 and PER1/PER2/PER3 (relation type not given)
BHLHB2/BHLHB3 is linked to ARNTL (relation type not given)
DBP is linked to NR1F1/NR1F2/NR1F3, NR1D1/NR1D2 and PER1/PER2/PER3 (relation type not given)
The complex of CRY + PER2 + CSNK1D/CSNK1E is linked to the complex of ARNTL + CLOCK/NPAS2 (relation type not given)
The complex of ARNTL + CLOCK/NPAS2 is linked to CRY, PER1/PER2/PER3, BHLHB2/BHLHB3, DBP and NR1D1/NR1D2 (relation type not given)
CSNK1D/CSNK1E is linked to PER1/PER2/PER3 (relation type not given)
The complex of RBX1/CUL1/SKP1 + FBXW1_11 is linked to PER1/PER2/PER3 (relation type not given)
The complex of RBX1/CUL1/SKP1 + FBXL21 is linked to CRY (relation type not given)
FBXL21 is linked to FBXL3 (relation type not given)
The complex of RBX1/CUL1/SKP1 + FBXL3 is linked to CRY (relation type not given)
PRKAA/PRKAB/PRKAG is linked to CRY (relation type not given)

## Orthologs on the map
circadian locomoter output cycles kaput protein (CLOCK, KAT13D, K02223) [EC 2.3.1.48]: human CLOCK
cryptochrome (CRY, K02295): human CRY1, CRY2
aryl hydrocarbon receptor nuclear translocator-like protein 1 (ARNTL, BMAL1, K02296): human BMAL1
period circadian protein 2 (PER2, K02633): human PER2
S-phase kinase-associated protein 1 (SKP1, CBF3D, K03094): human SKP1; budding yeast SKP1
cullin 1 (CUL1, CDC53, K03347): human CUL1; budding yeast CDC53
F-box and WD-40 domain protein 1/11 (FBXW1_11, BTRC, K03362): human FBXW11, BTRC
nuclear receptor subfamily 1 group D member 1 (NR1D1, K03728): human NR1D1
class B basic helix-loop-helix protein 2 (BHLHB2, DEC1, K03729): human BHLHE40
class B basic helix-loop-helix protein 3 (BHLHB3, DEC2, K03730): human BHLHE41
E3 ubiquitin-protein ligase RBX1 (RBX1, ROC1, K03868) [EC 2.3.2.32]: human RBX1; budding yeast HRT1
cyclic AMP-responsive element-binding protein 1 (CREB1, K05870): human CREB1
5'-AMP-activated protein kinase, catalytic alpha subunit (PRKAA, AMPK, K07198) [EC 2.7.11.31]: human PRKAA1, PRKAA2
5'-AMP-activated protein kinase, regulatory beta subunit (PRKAB, K07199): human PRKAB1, PRKAB2
5'-AMP-activated protein kinase, regulatory gamma subunit (PRKAG, K07200): human PRKAG2, PRKAG3, PRKAG1; budding yeast SNF4
nuclear receptor subfamily 1 group D member 2 (NR1D2, K08531): human NR1D2
RAR-related orphan receptor alpha (NR1F1, RORA, K08532): human RORA
RAR-related orphan receptor beta (NR1F2, RORB, K08533): human RORB
RAR-related orphan receptor gamma (NR1F3, RORC, K08534): human RORC
casein kinase 1, delta (CSNK1D, K08959) [EC 2.7.11.1]: human CSNK1D
casein kinase 1, epsilon (CSNK1E, K08960) [EC 2.7.11.1]: human TPTEP2-CSNK1E, CSNK1E
neuronal PAS domain-containing protein 2 (NPAS2, K09026): human NPAS2
albumin D box-binding protein (DBP, K09056): human DBP
nuclear factor, interleukin 3 regulated (NFIL3, K09059): human NFIL3
F-box and leucine-rich repeat protein 3 (FBXL3, K10269): human FBXL3
F-box and leucine-rich repeat protein 21 (FBXL21, K10287)
period circadian protein 1 (PER1, K21944): human PER1
period circadian protein 3 (PER3, K21945): human PER3

## Compounds
Calcium cation (C00076)
3',5'-Cyclic AMP (C00575)

## Related pathways
MAPK signaling pathway (map04010)
Ubiquitin mediated proteolysis (map04120)
Circadian entrainment (map04713)

## Cross-references
GO: 0007623

## References
Takahashi JS. Transcriptional architecture of the mammalian circadian clock. Nat Rev Genet 18:164-179 (2017) doi:10.1038/nrg.2016.150
Wang S et al. Targeting REV-ERBalpha for therapeutic purposes: promises and challenges. Theranostics 10:4168-4182 (2020) doi:10.7150/thno.43834
Panda S et al. Circadian rhythms from flies to human. Nature 417:329-35 (2002) doi:10.1038/417329a
Honma S et al. Dec1 and Dec2 are regulators of the mammalian molecular clock. Nature 419:841-4 (2002) doi:10.1038/nature01123
Fu L and Lee CC. The circadian clock: pacemaker and tumour suppressor. Nat Rev Cancer 3:350-61 (2003) doi:10.1038/nrc1072
Schibler U and Sassone-Corsi P. A web of circadian pacemakers. Cell 111:919-22 (2002) doi:10.1016/S0092-8674(02)01225-4
Takahashi JS et al. The genetics of mammalian circadian order and disorder: implications for physiology and disease. Nat Rev Genet 9:764-75 (2008) doi:10.1038/nrg2430
PubMed ids linked to this entry: 12015613, 12397359, 12507418, 12724733, 18802415, 27990019, 32226546
